spermine + L-glutamate + ATP = gamma-L-glutamylspermine + ADP + phosphate + H(+)
Rhea reaction RHEA:73895

Left side:
- spermine [spermine(4+)]: CHEBI:45725; formula C10H30N4, charge 4; SMILES [NH3+]CCC[NH2+]CCCC[NH2+]CCC[NH3+]
- L-glutamate [L-glutamate(1−)]: CHEBI:29985; formula C5H8NO4, charge -1; SMILES [NH3+][C@@H](CCC(=O)[O-])C(=O)[O-]
- ATP [ATP(4−)]: CHEBI:30616; formula C10H12N5O13P3, charge -4; SMILES Nc1ncnc2c1ncn2[C@@H]1O[C@H](COP(=O)([O-])OP(=O)([O-])OP(=O)([O-])[O-])[C@@H](O)[C@H]1O
Right side:
- gamma-L-glutamylspermine [γ-L-glutamylspermine(3+)]: CHEBI:193052; formula C15H36N5O3, charge 3; SMILES [NH3+]CCC[NH2+]CCCC[NH2+]CCCNC(=O)CC[C@H]([NH3+])C(=O)[O-]
- ADP [ADP(3−)]: CHEBI:456216; formula C10H12N5O10P2, charge -3; SMILES Nc1ncnc2c1ncn2[C@@H]1O[C@H](COP(=O)([O-])OP(=O)([O-])[O-])[C@@H](O)[C@H]1O
- phosphate [hydrogenphosphate]: CHEBI:43474; formula HO4P, charge -2; SMILES O=P([O-])([O-])O
- H(+) [hydron]: CHEBI:15378; formula H, charge 1; SMILES [H+]
Reaction SMILES (left to right): [NH3+]CCC[NH2+]CCCC[NH2+]CCC[NH3+].[NH3+][C@@H](CCC(=O)[O-])C(=O)[O-].NC1=NC=NC2=C1N=CN2[C@@H]1O[C@H](COP(=O)([O-])OP(=O)([O-])OP(=O)([O-])[O-])[C@@H](O)[C@H]1O>>[NH3+]CCC[NH2+]CCCC[NH2+]CCCNC(=O)CC[C@H]([NH3+])C(=O)[O-].NC1=NC=NC2=C1N=CN2[C@@H]1O[C@H](COP(=O)([O-])OP(=O)([O-])[O-])[C@@H](O)[C@H]1O.O=P([O-])([O-])O.[H+]
Status: approved, chemically balanced.

Enzymes curated in Swiss-Prot (2 proteins, 1 organisms):
- Streptomyces coelicolor (strain ATCC BAA-471 / A3(2) / M145): glnA3, Gamma-glutamylpolyamine synthetase GlnA3 (Q9KZC7; physiological direction left-to-right; experimental; PMID:35409114); glnA2, Gamma-glutamylpolyamine synthetase GlnA2 (Q9RDS6; physiological direction left-to-right; experimental; PMID:35409114)

Literature: PMID:35409114
